RPs and metastasis of HCC
Ribosomal proteins in hepatocellular carcinoma: mysterious but promising. Qian Su, et al. Cell Biosci. 2024;14(NA). PMC11529329, F4

RPs and metastasis of HCC. A. RPs influence angiogenesis. RPS15A promotes β-catenin translocation into the nucleus and upregulate the expression of fibroblast growth factor 18 (FGF18). Phosphorylation of RPS6 also participates in the activation of FGF18. FGF18 then interacts with FGFR3, activates the AKT and ERK signaling pathways and enhances the potential of angiogenic in endothelial cells in HCC. B. RPs influence EMT. RPL23 binds to the 3’UTR of MMP9 to enhance its mRNA stability and increase the expression of MMP9, promoting metastasis of HCC by EMT effectively. RPLP1 may equally contribute to the induction of EMT. USP1 deubiquitinates and stabilizes RPS16 through its DUB activity, which promotes the expression of transcription factors such as Twist and Snail. (Created in BioRender. Su, Q. (2023) www.BioRender.com/j04s369)

Possible Homo sapiens genes, matched automatically to the figure's text: CTNNB1, RPS15A, FGFR3, RPS6, FGF18, MMP9, RPL23, USP1, RPS16, RPLP1
